L-methionine biosynthesis via salvage pathway in Nitratidesulfovibrio vulgaris (strain ATCC 29579 / DSM 644 / CCUG 34227 / NCIMB 8303 / VKM B-1760 / Hildenborough) (Desulfovibrio vulgaris)

Class: Amino-acid biosynthesis

Sub-pathway: L-methionine from S-methyl-5-thio-alpha-D-ribose 1-phosphate
Step 1 of 6: Methylthioribose-1-phosphate isomerase, gene mtnA (DVU_0084), UniProt Q72FX9, EC 5.3.1.23
  5-(methylsulfanyl)-alpha-D-ribose 1-phosphate = 5-(methylsulfanyl)-D-ribulose 1-phosphate [RHEA:19989]
  Function: Catalyzes the interconversion of methylthioribose-1-phosphate (MTR-1-P) into methylthioribulose-1-phosphate (MTRu-1-P).
  Evidence for the pathway: by sequence model
